Probable pathway
Recent advances on the transition-metal-catalyzed synthesis of imidazopyridines: an updated coverage. Gagandeep Kour Reen, et al. Beilstein J Org Chem. 2019;15:1612-1704. PMC6664406, S41
